Gstp1 (MGI:MGI:95865)
GO-CAM causal activity model. Organism: Mus musculus.

Annotated activities:
- Gstp1 has glutathione transferase activity [direct assay: PMID 7982937]
- Gstp1 acts causally upstream of or within glutathione metabolic process [direct assay: PMID 7982937]